EC 3.1.6.13: iduronate-2-sulfatase (BRENDA) (part 2 of 3)
Reaction: L-iduronate-2-sulfate + H2O = L-iduronate + sulfate
Variants in Homo sapiens: C84A (loss of activity in mutant) [Millat 1997]; C84T (loss of activity in mutant) [Millat 1997]; R88H, R88P, T118I, 959delT, R468Q mutations are identified in Hunter syndrome patients [Villani 2000]; R88H (13.7% residual enzyme activity in comparison to wild-type enzyme) [Villani 2000]; R88P (total absence of residual activity) [Villani 2000]; K347T, N265I, 473delTCC, 533delTT mutations are identified in four out of 28 Hunter syndrome patients [Bonuccelli 2001]; in 25 Hunter syndrome patients 20 mutations of the gene are identified of which 13 mutations are novel [Kim 2003]; Q80X, R88C, c145-161del insT, D198G, c247delG, L259P, S333L, E341K, W345X, R468Q, P480R, R48P mutations are identified in Hunter syndrome patients [Parkinson 2004]; identification of 10 different mutations in Taiwanese patients with mucopolysaccharidosis type I, mutations R468Q and R468W together accounting for 48% of mutations found [Lin 2006]; R468Q (mutations identified in Taiwanese patients with mucopolysaccharidosis type I, mutations R468Q and R468W together account for 48% of mutations found) [Lin 2006]; R468W (mutations identified in Taiwanese patients with mucopolysaccharidosis type I, mutations R468Q and R468W together account for 48% of mutations found) [Lin 2006]; analysis of mutations identified in patients with mucopolysaccharidosis type II. Mutations lead to aberrant precursor forms and loss of normal maturation of precursor. Mutant enzymes exhibit 2-4% of wild-type activity [Chang 2007]; D148N (mutation identified in patient with mucopolysaccharidosis II) [Alves 2006]; D269V (mutation identified in patient with mucopolysaccharidosis II) [Alves 2006]; D69V (mutation identified in patient with mucopolysaccharidosis II) [Alves 2006]; analysis of enzyme gene in Portuguese patients with mucopolysaccharidosis type II. Splice mutations at the IDS locus account for almost 56% of cases. Mutations include six intronic splice mutations, c.104?2A>G, c.241?2A>G, c.241?1G>A, c.418+1G>A, c.880?8A>G and c.1181?1G>C, two exonic splice mutations, c.1006G>C and c.1122C>T, five missense mutations, D269V, D69V, D148N, R88C and P86L, one nonsense mutation, Q465Ter, one total IDS gene deletion, and one rearrangement involving a IDS gene inversion [Alves 2006]; P86L (mutation identified in patient with mucopolysaccharidosis II) [Alves 2006]; R88C (mutation identified in patient with mucopolysaccharidosis II) [Alves 2006]; A85T mutation identified in patient with mucopolysaccharidosis type II, attenuated phenotype. 1.2% residual activity, presence of both the precursor form and processed form of enzyme [Sukegawa-Hayasaka 2006]
Variants in Homo sapiens: C84S artificial mutation in predicted active site. No enzymic acitivity, presence of both the precursor form and processed form of enzyme [Sukegawa-Hayasaka 2006]; C84T artificial mutation in predicted active site. No enzymic acitivity, presence of both the precursor form and processed form of enzyme [Sukegawa-Hayasaka 2006]; P86L mutation identified in patient with mucopolysaccharidosis type II, severe phenotype. No residual activity, presence of precursor form of enzyme [Sukegawa-Hayasaka 2006]; Q531X mutation identified in patient with mucopolysaccharidosis type II, attenuated phenotype. 2.4% residual activity, presence of a truncated 68000 Da protein form [Sukegawa-Hayasaka 2006]; R468L mutation identified in patient with mucopolysaccharidosis type II, severe phenotype. No residual activity, presence of precursor form of enzyme [Sukegawa-Hayasaka 2006]; R468Q mutation identified in patient with mucopolysaccharidosis type II, severe phenotype. No residual activity, presence of precursor form of enzyme [Sukegawa-Hayasaka 2006]; R48P mutation identified in patient with mucopolysaccharidosis type II, attenuated phenotype. 0.33% residual activity, presence of both the precursor form and processed form of enzyme [Sukegawa-Hayasaka 2006]; S333L mutation identified in patient with mucopolysaccharidosis type II, severe phenotype. No residual activity, presence of precursor form of enzyme [Sukegawa-Hayasaka 2006]; S349I mutation identified in patient with mucopolysaccharidosis type II, severe phenotype. No residual activity, presence of precursor form of enzyme [Sukegawa-Hayasaka 2006]; W337R mutation identified in patient with mucopolysaccharidosis type II, attenuated phenotype. 0.2% residual activity, presence of both the precursor form and processed form of enzyme [Sukegawa-Hayasaka 2006]; characterization of three mucopolysaccharidosis II patients with multiple aberrant transcripts due to three different point mutations. Mutations lead to production of only abnormally spliced transcripts (c.418+1G>C) or to abnormally spliced transcripts in addition to correctly spliced transcripts bearing the respective missence mutation (c.419G>T, and c.245C>T) [Lualdi 2006]; L339P (L339P is a mucopolysaccharidosis type II-causing mutation affecting maturation of the protein, the missense variant has stable mRNA but the residual enzyme activity remains 1.2% of wild type level) [Lau 2008]; L339R (the missense variant has stable mRNA but the residual enzyme activity remains 2.3% of wild type level) [Lau 2008]
Variants in Homo sapiens: Q389X (the nonsense mutation leads to premature chain termination at codom 398 and causes mucopolysaccharidosis type II) [Lau 2008]; S369X (the nonsense mutation leads to premature chain termination at codom 369 and causes mucopolysaccharidosis type II) [Lau 2008]; D148V (the mutation perturbs the structure or molecular interactions of the enzyme, leading to loss of enzyme activity and severe phenotype of disease) [Keeratichamroen 2008]; E254X (the mutation produces truncated protein lacking 54% of the IDS protein, which leads to severe clinical presentations) [Keeratichamroen 2008]; G140R (the mutant has 22% of the activity from cells expressing wild type IDS) [Keeratichamroen 2008]; G224A (inactive mutant, causing severe phenotype of disease) [Keeratichamroen 2008]; K227E (the mutation perturbs the structure or molecular interactions of the enzyme, leading to loss of enzyme activity and severe phenotype of disease) [Keeratichamroen 2008]; P86L (the mutation activates multiple cryptic splice sites, resulting in aberrantly spliced transcripts of IDS) [Keeratichamroen 2008]; R101C (the mutant shows 97% of the wild type activity) [Keeratichamroen 2008]; R443X (the mutation produces truncated protein lacking 20% of the IDS protein, which leads to severe clinical presentations) [Keeratichamroen 2008]; R468Q (the mutant shows 1.4% of the wild type activity) [Keeratichamroen 2008]; W337X (the mutation produces truncated protein lacking 39% of the IDS protein, which leads to severe clinical presentations) [Keeratichamroen 2008]; to deliver the enzyme across the human blood-brain barrier, the sulfatase is re-engineered as an IgG-sulfatase fusion protein with a genetically engineered monoclonal antibody against the human insulin receptor. The human insulin receptor monoclonal antibody HIRMAb part of the HIRMAb-IDS fusion protein acts as a molecular Trojan horse to ferry the fused IDS across the blood-brain barrier, overview. The HIRMAb-IDS fusion protein is tritiated and injected intravenously into the adult Rhesus monkey at a low dose of 0.1 mg/kg. The IDS enzyme activity in plasma is elevated 10fold above the endogenous level, and therapeutic plasma concentrations are generated in vivo. The uptake of the HIRMAb-IDS fusion protein in the brain is sufficiently high to produce therapeutic concentrations of IDS in the brain following IV administration of the fusion protein [Lu 2011]
Subunits in Homo sapiens: monomer (1 * 80000-90000, sucrose density gradient centrifugation, SDS-PAGE, after treatment with mercaptoethanol) [Di Natale 1985]; dimer (1 * 42000 + 1 * 18000, SDS-PAGE, reduced) [Bielicki 1990]; COS 7 cells transfected with wild-type enzyme expression vector, produce three polypeptides of 90000, 62000 and 45000 Da, corresponding to precursor, intermediate and mature forms of enzyme, pulse-chase labelling [Villani 2000]; x * 55000, Western blot analysis, wild-type enzyme [Bonuccelli 2001]; x * 42000-45000, SDS-PAGE [Daniele 2002]; x * 78000, precursor form, x * 46000-48000 and x * 55000, mature forms, SDS-PAGE [Chang 2007]; heterotetramer (HIRMAb-IDS fusion protein) [Lu 2010]; x * 40000, SDS-PAGE [Morales-Alvarez 2013]; x * 90000, SDS-PAGE, recombinant protein [Pimentel 2018]; x * 76000, SDS-PAGE [Demydchuk 2017]
Molecular weight in Homo sapiens: 80000-115000 Da (form A, gel filtration, SDS-PAGE) [Di Natale 1981, Wasteson 1982]; 81000-83000 Da (form B, gel filtration) [Di Natale 1981]; 83000-94000 Da (form A, sucrose density gradient centrifugation) [Di Natale 1981]; 170000-190000 Da (form B, sucrose density gradient centrifugation) [Di Natale 1981]; 95000 Da (form A, B, gel filtration) [Archer 1982]; 132000 Da (form C, gel filtration) [Archer 1982]; 95000 Da [Lissens 1984]; 80000-100000 Da (sucrose density gradient centrifugation) [Di Natale 1985]; 18000 Da (1 * 42000 + 1 * 18000, SDS-PAGE, reduced) [Bielicki 1990]; 42000 Da (1 * 42000 + 1 * 18000, SDS-PAGE, reduced) [Bielicki 1990]; 42000-65000 Da (gel filtration) [Bielicki 1990]; 60000 after endoglucosidase treatment, SDS-PAGE [Bielicki 1993]; 90000 recombinant protein,SDS-PAGE [Bielicki 1993]; 55000 Da (mature form after deglycosylation, recombinant protein, SDS-PAGE) [Millat 1997]; 55000 Da (x * 55000, Western blot analysis, wild-type enzyme) [Bonuccelli 2001]; 42000-45000 Da (SDS-PAGE) [Daniele 2002]; 55000 Da (x * 78000, precursor form, x * 46000-48000 and x * 55000, mature forms, SDS-PAGE) [Chang 2007]; 78000 Da (x * 78000, precursor form, x * 46000-48000 and x * 55000, mature forms, SDS-PAGE) [Chang 2007]; 45000 Da (Western blot analysis) [Piquer 2009]; the fusion protein is about 80 kDa larger than the heavy chain of the chimeric HIRMAb [Lu 2010]; 108000 Da (heavy-chain HIRMAb-IDS fusion protein, calculated from sequence) [Lu 2010]; 135000 Da (heavy-chain HIRMAb-IDS fusion protein, Western blotting) [Lu 2010]; 76000 Da (recombinant IDS, immunoblot analysis) [Araya 2009]; 40000 Da (x * 40000, SDS-PAGE) [Morales-Alvarez 2013]
pH optimum in Homo sapiens: 4 [Di Natale 1981, Wasteson 1982]; 4 (precipitous decrease in activity at higher pH) [Yutaka 1982]; 4.1-5.3 (form C, depending on ionic strength) [Archer 1982]; 4.4-5.3 (form B, depending on ionic strength) [Archer 1982]; 4.5-5.3 (form A, depending on ionic strength) [Archer 1982]; 3.9-5.7 (depending on substrate) [Bielicki 1990]; 3.9-5.7 [Petruschka 1994]
Temperature optimum in Homo sapiens: 37 °C (assay at) [Di Natale 1981, Yutaka 1982]
pI in Homo sapiens: 6.03 (heavy-chain HIRMAb-IDS fusion protein, calculated from sequence) [Lu 2010]
pH stability in Homo sapiens: 3.6 (less stable) [Wasteson 1982]; 7 (stable at neutral pH) [Wasteson 1982]; 6 (highest stability) [Pimentel 2018]
Thermal stability in Homo sapiens: 50 °C (stable for 5 min) [Di Natale 1981]; 55 °C (30 min, 50% loss of activity of form A, 45 min, 50% loss of activity of form B) [Di Natale 1981]; 64 °C (5 min, 50% loss of activity) [Di Natale 1981]; 50 °C (pH 4.0, 0.1 M sodium acetate, 1% bovine serum albumin, 2 h, 50% inactivation) [Yutaka 1982]; 50 °C (stable for 10 min) [Lissens 1984]; 75 °C (2 min, complete loss of activity) [Lissens 1984]
Stability in Homo sapiens: in water rapid loss of activity [Lissens 1984]; bovine serum albumin stabilizes [Bielicki 1990]; The half-life of intracellular enzyme taken up by peripheral blood lymphocytes from patients with Hunter syndrome from the medium are determined to be 1.9 days. [Pan 2000]
Storage in Homo sapiens: frozen [Yutaka 1982]; -20°C, neutral pH, for one year or more [Wasteson 1982, Lissens 1984]; 4°C, pH 7.2, 150 mM NaCl, several days [Lissens 1984]
Crystal structure in Homo sapiens: structure with a covalently bound sulfate ion in the active site, to 2.3 A resolution [Demydchuk 2017]; structural models of the wild type and mutant IDS proteins resulting from 131 missense mutations identified in patients with mucopolysaccharidosis MPS II. The amino acid substitutions causing MPS II are widely spread over the enzyme molecule and the structural changes of the enzyme protein are generally larger in the severe group than in the attenuated one. The structural changes influence the disease progression [Saito 2016]
Cloning in Homo sapiens: expression in CHO cells [Bielicki 1993]; expression in COS cells and lymphoblastoid cells [Millat 1997]; expression in COS 7 cells [Villani 2000]; expression of identified mutations in COS 7 cells [Bonuccelli 2001]; production of the recombinant enzyme by a transfected human clone: Bosc 23 cells and production of the recombinant enzyme by adenoviral transduction of neuronal cells: SK-N-BE [Daniele 2002]; the expression of enzyme from three promoters in four retroviral vectors are studied [Pan 2000]; expression in CHO cell [Sukegawa-Hayasaka 2006]; expressed in COS-7 cells [Lau 2008, Keeratichamroen 2008]; Pichia pastoris strain GS115:His- transformed with the integrative plasmid pPIC9-hIDS-Like (Clone IDS28) [Cordoba-Ruiz 2009]; AAV type 2/5 vector carrying human IDS cDNA under the control of the cytomegalovirus promoter (AAV2/5CMV-hIDS) administered in day 2 idsy/- mouse pups [Polito 2009]; hIDS c-myc subcloned into pcDNA 3.1/Hygro(-). INS1E cells transiently transfected with the IDS construct [Piquer 2009]; HIRMAb-IDS fusion protein (IDS cDNA, encoding Ser26-Pro550, minus the 25 amino acid signal peptide, fused to the carboxyl terminus of the heavy chain of a chimeric monoclonal antibody to the human insulin receptor) expressed in COS cells [Lu 2010]; full-length IDS cDNA amplified and cloned into the pCR2.1-TOPO vector [Lualdi 2010]; the recombinant fusion enzyme protein is triaged to the lysosomal compartment of MPS-II fibroblasts, expression in CHO cells as IgG-sulfatase fusion protein with the enzyme fused to a genetically engineered monoclonal antibody against the human insulin receptor, i.e. HIRMAb. The cDNA encoding the human IDS cDNA, minus the sequence encoding the signal peptide, is fused to the carboxyl terminus of the CH3 region of the heavy chain of the chimeric HIRMAb [Lu 2011]; development of an expression system for human recombinant IDS in Pichia pastoris and of a detection method for enzyme detection during production and purification processes, which can be used also to measure the enzyme in human fluids, immunoquantification assay using rabbit IgG and chicken IgY, overview [Sosa 2011]; expression in Escherichia coli [Morales-Alvarez 2013]; expression in Pichia pastoris [Pimentel 2018]; expression in HT-1080 human fibroblasts [Demydchuk 2017]
Purification in Homo sapiens: partial [Di Natale 1981, Yutaka 1982]; to homogeneity [Di Natale 1985, Bielicki 1990]; of the recombinant protein [Bielicki 1993]; HIRMAb-IDS fusion protein purified by protein A affinity chromatography, to homogeneity [Lu 2010]; strategy for improving protein expression and purification of recombinant protein [Morales-Alvarez 2013]
Application in Homo sapiens: medicine (deficiency in Hunters syndrome, mucopolysaccharidosis II) [Bach 1973, Sjoberg 1973, Petruschka 1994]; medicine endocytosis of the recombinant enzyme by human fibroblasts [Bielicki 1993]; medicine (the inherited deficiency results in mucopolysaccharidosis type II, the Hunter syndrome) [Villani 2000, Kim 2003]; medicine (in humans, the inherited deficiency of the enzyme activity results in mucopolysaccharidosis type II, the Hunter syndrome) [Bonuccelli 2001]; medicine (the inherited deficiency results in mucopolysaccharidosis type II, the Hunter syndrome, studies of transfer of the recombinant enzyme into brain cells in vitro) [Daniele 2002]; medicine (the inherited deficiency results in mucopolysaccharidosis type II) [Parkinson 2004]; medicine (monoclonal antibodies demonstrate the capacity to differentiate progressive structural changes in iduronate-2-sulphatase and can be used to characterize the severity of mucopolysaccharidosis type II in patients based on variable denatured microstates) [Parkinson-Lawrence 2005]; medicine (identification of 10 different mutations in Taiwanese patients with mucopolysaccharidosis type I, mutations R468Q and R468W together accounting for 48% of mutations found. Due to overlapping significant wide range of enzyme activity in normal controls and in carriers of mutations, the level of enzyme activity cannot be used alone for carrier detection) [Lin 2006]; medicine (analysis of mutations identified in patients with mucopolysaccharidosis type II. Mutations lead to aberrant precursor forms and loss of normal maturation of precursor. Mutant enzymes exhibit 2-4% of wild-type activity) [Chang 2007]; medicine analysis of 11 patients with mutations in the IDS gene leading to mucopolysaccharidosis type II. Structural alteration in the IDS protein results in its rapid degradation and/or insufficiency in processing [Sukegawa-Hayasaka 2006]; medicine (characterization of three mucopolysaccharidosis II patients with multiple aberrant transcripts due to three different point mutations. Mutations lead to production of only abnormally spliced transcripts (c.418+1G>C) or to abnormally spliced transcripts in addition to correctly spliced transcripts bearing the respective missence mutation (c.419G>T, and c.245C>T)) [Lualdi 2006]; improvement of the total activity of recombinant IDS-Like at 3 litre bioreactor in glycerol as carbon source. Clone IDS28 of Pichia pastoris expressing IDS-Like employed for low-scale production of the recombinant enzyme in a saline culture media without phosphate. Biological activity is about 1.73 to 7times higher in batch culture than the result obtained with the same clone in shake flask culture [Cordoba-Ruiz 2009]
Application in Homo sapiens: medicine (early treatment of mucopolysaccharidosis type II mice with one systemic injection of AAV2/5CMV-hIDS results in prolonged and high levels of circulating IDS that can efficiently and simultaneously rescue both visceral and central nervous system defects for up to 18 months after therapy) [Polito 2009]; drug development (HIRMAb-IDS fusion protein is a bifunctional IgG-sulfatase fusion protein, specifically engineered for targeted drug delivery across the human blood-brain barrier) [Lu 2010]; medicine (cognitive involvement is indicative of more severe disease and lower life expectancy in patients with mucopolysaccharidosis type II caused by a deficiency of iduronate-2-sulfatase: median age at death is significantly lower in patients who died in or before 1985 compared with those who died after 1985. Data from patients who died after 1985 may serve as a control in analyses of the effects of enzyme replacement therapy with idursulfase on mortality in patients with mucopolysaccharidosis type II. Idursulfase does not cross the blood-brain barrier in therapeutic quantities) [Jones 2009]; medicine (measurement of plasma and/or leukocyte IDS activities does not discriminate adequately between mucopolysaccharidosis type II carriers and non-carriers) [Schwartz 2009]; medicine (efficacy of cord blood stem cell transplantation for Hunter disease (deficiency of IDS) is judged to be insufficient for the brain at 10 months post-therapy, but the pathological detection of donor-derived cells in the brain parenchyma suggests the potential of hematopoietic stem cell transplantation for treatment of neurological symptoms in Hunter disease) [Araya 2009]; medicine idursulfase treatment appears to be safe and effective in adult Japanese patients with attenuated Mucopolysaccharidosis II [Okuyama 2010]; medicine (use of enzyme-replacement therapy with recombinant human iduronate-2-sulfatase as a specific treatment for Hunter syndrome. Reductions in liver and spleen volume and in urinary glycoaminoglycan excretion in patients treated with idursulfase. In clinical trials, idursulfase is well tolerated, but in in some patients life-threatening anaphylactic reactions during infusion of idursulfase) [Muenzer 2009]; diagnostics (sulfatases are potential therapeutic biopharmaceuticals) [Lu 2011]; synthesis (expression and purification of enzyme from Escherichia coli, strategy for improving protein expression and purification) [Morales-Alvarez 2013]; medicine (effects of enzyme replacement therapy with iduronate 2-sulfatase on growth in young patients with mucopolysaccharidosis type II. Patients in group 1 received intravenous idursulfase at a standard dose of 0.58 mg/kg weekly for 52-288 weeks. The course of average growth curve for group 1 is very similar to growth pattern in group 2 naive to the enzyme. The average value of body height in subsequent years in group 1 is a little greater than in group 2, however, the difference is not statistically significant. In studied patients with mucopolysaccharidosis type II, idursulfase does not appear to alter the growth patterns) [Zuber 2014]
Application in Homo sapiens: synthesis (expression of protein in Pichia pastoris. The highest production of recombinant IDS is obtained at oxygen-limited conditions using a codon-optimized IDS cDNA.The purified enzyme shows a final activity of 12.45 nmol/mg/h. IDS shows high stability in human serum and is taken up by HEK-293 cells in a dose-dependent manner through mannose receptors) [Pimentel 2018]; analysis (direct assay for enzyme activity using substrate 4-methylumbelliferyl alpha-L-idopyranosiduronic acid 2-sulfate and LC-MS/MS based detection) [Lee 2015]; medicine (application of a combined assay for defects in iduronate-2-sulfatase (ID2S) leading to mucopolysaccharidosis II, and N-acetylgalactosamine-6-sulfatase (GALN) and N-acetylgalactosamine-4-sulfatase (ARSB) defects related to mucopolysaccharidosis IVA and MPS VI, respectively. The average enzyme activities of ID2S, GALN, and ARSB in random neonates are 19.6, 1.7, and 13.4 micromol/h/l, respectively. The average enzyme activities of ID2S, GALN, and ARSB in disease-affected individuals are 0.5, 0.3, and 0.3 micromol/h/l, respectively) [Mashima 2018]; medicine (structural models of the wild type and mutant IDS proteins resulting from 131 missense mutations identified in patients with mucopolysaccharidosis MPS II. The amino acid substitutions causing MPS II are widely spread over the enzyme molecule and the structural changes of the enzyme protein are generally larger in the severe group than in the attenuated one. The structural changes influence the disease progression) [Saito 2016]
Names used in Homo sapiens: Hunter corrective factor (in combination with L-iduronidase) [Bach 1973]; iduronate-2-sulphatase [Parkinson-Lawrence 2005]; iduronate-2-sulfatase [Dean 2006, Piquer 2009, Lu 2010, Lualdi 2010, Jones 2009, Araya 2009, Okuyama 2010, Muenzer 2009]; IDS [Lau 2008, Keeratichamroen 2008, Polito 2009, Piquer 2009, Lu 2010, Lualdi 2010, Schwartz 2009, Lu 2011, Pimentel 2018]; IDS-Like [Cordoba-Ruiz 2009]; iduronate 2-sulfate sulfatase-like [Cordoba-Ruiz 2009]; iduronate 2-sulfatase [Polito 2009]; I2S [Jones 2009, Araya 2009, Muenzer 2009]; idursulfase [Jones 2009, Okuyama 2010, Muenzer 2009, Zuber 2014]; iduronate sulfatase [Schwartz 2009]; iduronate-2-sulfate sulfatase [Sosa 2011]; IDS-like enzyme [Morales-Alvarez 2013]; iduronate 2-sulfate-like enzyme [Morales-Alvarez 2013]; elaprase [Zuber 2014]
KM (mM) in Homo sapiens: 0.003 O-(alpha-L-idopyranosyluronic acid 2-sulfate)-(1-4)-2,5-anhydro-D-mannitol 6-sulfate recombinant protein [Bielicki 1993]
Specific activity (µmol/min/mg) in Homo sapiens: 11.9 [Bielicki 1993]; 20.8 recombinant protein [Bielicki 1993]
pH Optimum in Homo sapiens: 4.5 5.3 recombinant protein [Bielicki 1993]
Organism in Homo sapiens: patients with mucopolysaccharidosis type II, i.e. Hunter disease [Sukegawa-Hayasaka 2006]

References:
[Di Natale 1981] Di Natale, P.; Ronsisvalle, L. Identification and partial characterization of two enzyme forms of iduronate sulfatase from human placenta (1981), Biochim. Biophys. Acta, 661, 106-111.
[Yutaka 1982] Yutaka, T.; Fluharty, A.L.; Stevens, R.L.; Kihara, H. Purification and some properties of human liver iduronate sulfatase (1982), J. Biochem., 91, 433-441.
[Wasteson 1982] Wasteson, A.; Neufeld, E.F. Iduronate sulfatase from human plasma (1982), Methods Enzymol., 83, 573-578.
[Archer 1982] Archer, I.M.; Harper, P.S.; Wusteman, F.S. Multiple forms of iduronate 2-sulphate sulphatase in human tissues and body fluids (1982), Biochim. Biophys. Acta, 708, 134-140.
[Lissens 1984] Lissens, W.; Zenati, A.; Liebaers, I. Polyclonal antibodies against iduronate 2-sulphate sulphatase from human urine (1984), Biochim. Biophys. Acta, 801, 365-371.
[Di Natale 1985] Di Natale, P.; Daniele, A. Iduronate sulfatase from human placenta (1985), Biochim. Biophys. Acta, 839, 258-261.
[Bach 1973] Bach, G.; Eisenberg, F., Jr.; Cantz, M.; Neufeld, E.F. The defect in the Hunter syndrome: deficiency of sulfoiduronate sulfatase (1973), Proc. Natl. Acad. Sci. USA, 70, 2134-2138.
[Sjoberg 1973] Sjoberg, I.; Fransson, L.A.; Matalon, R.; Dorfman, A. Hunter's syndrome: a deficiency of L-idurono-sulfate sulfatase (1973), Biochem. Biophys. Res. Commun., 54, 1125-1132.
[Bielicki 1990] Bielicki, J.; Freeman, C.; Clements, P.R.; Hopwood, J.J. Human liver iduronate-2-sulphatase. Purification, characterization and catalytic properties (1990), Biochem. J., 271, 75-86.
[Bielicki 1993] Bielicki, J.; Hopwood, J.J.; Wilson, P.J.; Anson, D.S. Recombinant human iduronate-2-sulphatase: correction of mucopolysaccharidosis-type II fibroblasts and characterization of the purified enzyme (1993), Biochem. J., 289, 241-246.
[Petruschka 1994] Petruschka, L.; Zschiesche, M.; Bielicki, J.; Seidlitz, G.; Machill, G.; Hopwood, J.J.; Herrmann, F.H. Mucopolysaccharidosis type II (Hunter syndrome): characterization of the iduronate-2-sulphatase in MPS II skin fibroblasts (1994), J. Inherit. Metab. Dis., 17, 89-92.
[Millat 1997] Millat, G.; Froissart, R.; Maire, I.; Bozon, D. Characterization of iduronate sulphatase mutants affecting N-glycosylation sites and the cysteine-84 residue (1997), Biochem. J., 326, 243-247.
[Villani 2000] Villani, G.R.; Daniele, A.; Balzano, N.; Di Natale, P. Expression of five iduronate-2-sulfatase site-directed mutations (2000), Biochim. Biophys. Acta, 1501, 71-80.
[Bonuccelli 2001] Bonuccelli, G.; Di Natale, P.; Corsolini, F.; Villani, G.; Regis, S.; Filocamo, M. The effect of four mutations on the expression of iduronate-2-sulfatase in mucopolysaccharidosis type II (2001), Biochim. Biophys. Acta, 1537, 233-238.
[Daniele 2002] Daniele, A.; Tomanin, R.; Villani, G.R.; Zacchello, F.; Scarpa, M.; Di Natale, P. Uptake of recombinant iduronate-2-sulfatase into neuronal and glial cells in vitro (2002), Biochim. Biophys. Acta, 1588, 203-209.
[Kim 2003] Kim, C.H.; Hwang, H.Z.; Song, S.M.; Paik, K.H.; Kwon, E.K.; Moon, K.B.; Yoon, J.H.; Han, C.K.; Jin, D.K. Mutational spectrum of the iduronate 2 sulfatase gene in 25 unrelated Korean Hunter syndrome patients: identification of 13 novel mutations (2003), Hum. Mutat., 21, 449-450.
[Pan 2000] Pan, D.; Jonsson, J.J.; Braun, S.E.; McIvor, R.S.; Whitley, C.B. "Supercharged Cells" for delivery of recombinant human iduronate-2-sulfatase (2000), Mol. Genet. Metab., 70, 170-178.
[Parkinson 2004] Parkinson, E.J.; Muller, V.; Hopwood, J.J.; Brooks, D.A. Iduronate-2-sulphatase protein detection in plasma from mucopolysaccharidosis type II patients (2004), Mol. Genet. Metab., 81, 58-64.
[Parkinson-Lawrence 2005] Parkinson-Lawrence, E.; Turner, C.; Hopwod, J.; Brooks, D. Analysis of normal and mutant iduronate-2-sulphatase conformation (2005), Biochem. J., 386, 395-400.
[Dean 2006] Dean, C.J.; Bockmann, M.R.; Hopwood, J.J.; Brooks, D.A.; Meikle, P.J. Detection of mucopolysaccharidosis type II by measurement of iduronate-2-sulfatase in dried blood spots and plasma samples (2006), Clin. Chem., 52, 643-649.
[Lin 2006] Lin, S.P.; Chang, J.H.; Lee-Chen, G.J.; Lin, D.S.; Lin, H.Y.; Chuang, C.K. Detection of Hunter syndrome (mucopolysaccharidosis type II) in Taiwanese: biochemical and linkage studies of the iduronate-2-sulfatase gene defects in MPS II patients and carriers (2006), Clin. Chim. Acta, 369, 29-34.
[Chang 2007] Chang, J.; Lin, S.; Chuang, C.; Lee-Chen, G. Characterization of a novel p.S305P and a known c.1006+5G>C splice site mutation in human iduronate-2-sulfatase associated with mucopolysaccharidosis type II (2007), Clin. Chim. Acta, 384, 167-170.
[Alves 2006] Alves, S.; Mangas, M.; Prata, M.J.; Ribeiro, G.; Lopes, L.; Ribeiro, H.; Pinto-Basto, J.; Lima, M.R.; Lacerda, L. Molecular characterization of Portuguese patients with mucopolysaccharidosis type II shows evidence that the IDS gene is prone to splicing mutations (2006), J. Inherit. Metab. Dis., 29, 743-754.
[Sukegawa-Hayasaka 2006] Sukegawa-Hayasaka, K.; Kato, Z.; Nakamura, H.; Tomatsu, S.; Fukao, T.; Kuwata, K.; Orii, T.; Kondo, N. Effect of Hunter disease (mucopolysaccharidosis type II) mutations on molecular phenotypes of iduronate-2-sulfatase: enzymatic activity, protein processing and structural analysis (2006), J. Inherit. Metab. Dis., 29, 755-761.
[Lualdi 2006] Lualdi, S.; Pittis, M.G.; Regis, S.; Parini, R.; Allegri, A.E.; Furlan, F.; Bembi, B.; Filocamo, M. Multiple cryptic splice sites can be activated by IDS point mutations generating misspliced transcripts (2006), J. Mol. Med., 84, 692-700.
[Lau 2008] Lau, K.C.; Lam, C.W. Molecular investigations of a novel iduronate-2-sulfatase mutant in a Chinese patient (2008), Clin. Chim. Acta, 392, 8-10.
[Keeratichamroen 2008] Keeratichamroen, S.; Ketudat Cairns, J.R.; Wattanasirichaigoon, D.; Wasant, P.; Ngiwsara, L.; Suwannarat, P.; Pangkanon, S.; Kuptanon, J.; Tanpaiboon, P.; Rujirawat, T.; Liammongkolkul, S.; Svasti, J. Molecular analysis of the iduronate-2-sulfatase gene in Thai patients with Hunter syndrome (2008), J. Inherit. Metab. Dis., Suppl. 2, 303-311.
[Cordoba-Ruiz 2009] Cordoba-Ruiz, H.; Poutou-Pinales, R.; Echeverri-Pena, O.; Algecira-Enciso, N.; Landazuri, P.; Saenz, H.; Barrera-Avellaneda, L. Laboratory scale production of the human recombinant iduronate 2-sulfate sulfatase-Like from Pichia pastoris (2009), Afr. J. Biotechnol., 8, 1786-1792.
[Polito 2009] Polito, V.A.; Cosma, M.P. IDS crossing of the blood-brain barrier corrects CNS defects in MPSII mice (2009), Am. J. Hum. Genet., 85, 296-301.
[Piquer 2009] Piquer, S.; Casas, S.; Quesada, I.; Nadal, A.; Julia, M.; Novials, A.; Gomis, R. Role of iduronate-2-sulfatase in glucose-stimulated insulin secretion by activation of exocytosis (2009), Am. J. Physiol. Endocrinol. Metab., 297, E793-E801.
[Lu 2010] Lu, J.Z.; Hui, E.K.; Boado, R.J.; Pardridge, W.M. Genetic engineering of a bifunctional IgG fusion protein with iduronate-2-sulfatase (2010), Bioconjug. Chem., 21, 151-156.
[Lualdi 2010] Lualdi, S.; Tappino, B.; Di Duca, M.; Dardis, A.; Anderson, C.J.; Biassoni, R.; Thompson, P.W.; Corsolini, F.; Di Rocco, M.; Bembi, B.; Regis, S.; Cooper, D.N.; Filocamo, M. Enigmatic In Vivo iduronate-2-sulfatase (IDS) mutant transcript correction to wild-type in Hunter syndrome (2010), Hum. Mutat., 31, E1261-E1285.
[Jones 2009] Jones, S.A.; Almassy, Z.; Beck, M.; Burt, K.; Clarke, J.T.; Giugliani, R.; Hendriksz, C.; Kroepfl, T.; Lavery, L.; Lin, S.P.; Malm, G.; Ramaswami, U.; Tincheva, R.; Wraith, J.E.; Wraith, J.E. Mortality and cause of death in mucopolysaccharidosis type II-a historical review based on data from the Hunter Outcome Survey (HOS) (2009), J. Inherit. Metab. Dis., 32, 534-543.
[Schwartz 2009] Schwartz, I.V.; Pinto, L.L.; Breda, G.; Lima, L.; Ribeiro, M.G.; Mota, J.G.; Acosta, A.X.; Correia, P.; Horovitz, D.D.; Porciuncula, C.G.; Lipinski-Figueiredo, E.; Fett-Conte, A.C.; Sobrinho, R.P.; Norato, D.Y.; Paula, A.C.; Kim, C.A.; Duarte, A.R.; Boy, R.; Leistner-Segal, S.; Burin, M.G.; Giugliani, R. Clinical and biochemical studies in mucopolysaccharidosis type II carriers (2009), J. Inherit. Metab. Dis., 32, 732-738.
[Araya 2009] Araya, K.; Sakai, N.; Mohri, I.; Kagitani-Shimono, K.; Okinaga, T.; Hashii, Y.; Ohta, H.; Nakamichi, I.; Aozasa, K.; Taniike, M.; Ozono, K. Localized donor cells in brain of a Hunter disease patient after cord blood stem cell transplantation (2009), Mol. Genet. Metab., 98, 255-263.
[Okuyama 2010] Okuyama, T.; Tanaka, A.; Suzuki, Y.; Ida, H.; Tanaka, T.; Cox, G.; Eto, Y.; Orii, T. Japan Elaprase Treatment (JET) study: idursulfase enzyme replacement therapy in adult patients with attenuated Hunter syndrome (Mucopolysaccharidosis II, MPS II) (2010), Mol. Genet. Metab., 99, 18-25.
[Muenzer 2009] Muenzer, J.; Beck, M.; Eng, C.M.; Escolar, M.L.; Giugliani, R.; Guffon, N.H.; Harmatz, P.; Kamin, W.; Kampmann, C.; Koseoglu, S.T.; Link, B.; Martin, R.A.; Molter, D.W.; Munoz Rojas, M.V.; Ogilvie, J.W.; Parini, R.; Ramaswami, U.; Scarpa, M.; Schwartz, I.V.; Wood, R.E.; Wraith, E. Multidisciplinary management of Hunter syndrome (2009), Pediatrics, 124, e1228-e1239.
[Lu 2011] Lu, J.Z.; Boado, R.J.; Hui, E.K.; Zhou, Q.H.; Pardridge, W.M. Expression in CHO cells and pharmacokinetics and brain uptake in the Rhesus monkey of an IgG-iduronate-2-sulfatase fusion protein (2011), Biotechnol. Bioeng., 108, 1954-1964.
[Sosa 2011] Sosa, A.C.; Espejo, A.J.; Rodriguez, E.A.; Lizaraso, L.M.; Rojas, A.; Guevara, J.; Echeverri, O.Y.; Barrera, L.A. Development of a sandwich enzyme linked immunosorbent assay (ELISA) for the quantification of iduronate-2-sulfate sulfatase (2011), J. Immunol. Methods, 368, 64-70.
[Morales-Alvarez 2013] Morales-Alvarez, E.D.; Rivera-Hoyos, C.M.; Baena-Moncada, A.M.; Landazuri, P.; Poutou-Pinales, R.A.; Saenz-Suarez, H.; Barrera, L.A.; Echeverri-Pena, O.Y. Low-scale expression and purification of an active putative iduronate 2-sulfate sulfatase-Like enzyme from Escherichia coli K12 (2013), J. Microbiol., 51, 213-221.
[Zuber 2014] Zuber, Z.; RodzynskaSwiatowska, A.; Jurecka, A.; Tylki-Szymanska, A. The effect of recombinant human iduronate-2-sulfatase (idursulfase) on growth in young patients with mucopolysaccharidosis type II (2014), PLoS ONE, 9, e85074.
[Pimentel 2018] Pimentel, N.; Rodriguez-Lopez, A.; Diaz, S.; Losada, J.C.; Diaz-Rincon, D.J.; Cardona, C.; Espejo-Mojica, A.J.; Ramirez, A.M.; Ruiz, F.; Landazuri, P.; Poutou-Pinales, R.A.; Cordoba-Ruiz, H.A.; Almeciga-Diaz, C.J.; Barrera-Avellaneda, L.A. Production and characterization of a human lysosomal recombinant iduronate-2-sulfatase produced in Pichia pastoris (2018), Biotechnol. Appl. Biochem., 65, 655-664 .
[Lee 2015] Lee, K.; Jun, S.H.; Song, S.H.; Park, H.D.; Park, K.U.; Song, J. Direct assay of iduronate-2-sulfatase for Hunter disease using UPLC-tandem mass spectrometry and fluorogenic substrate (2015), Clin. Biochem., 48, 1350-1353 .
[Mashima 2018] Mashima, R.; Ohira, M.; Okuyama, T.; Tatsumi, A. Quantification of the enzyme activities of iduronate-2-sulfatase, N-acetylgalactosamine-6-sulfatase and N-acetylgalactosamine-4-sulfatase using liquid chromatography-tandem mass spectrometry (2018), Mol. Genet. Metab. Rep., 14, 36-40 .
[Demydchuk 2017] Demydchuk, M.; Hill, C.; Zhou, A.; Bunkoczi, G.; Stein, P.; Marchesan, D.; Deane, J.; Read, R. Insights into Hunter syndrome from the structure of iduronate-2-sulfatase (2017), Nat. Commun., 8, 15786 .
[Saito 2016] Saito, S.; Ohno, K.; Okuyama, T.; Sakuraba, H. Structural basis of mucopolysaccharidosis type II and construction of a database of mutant iduronate 2-sulfatases (2016), PLoS ONE, 11, e0163964 .